A KEGG ortholog group

[Reactions catalysed]
(R)-3-Hydroxybutanoate + NAD+ <=> Acetoacetate + NADH + H+ (R01361)

[Pathways]
Butanoate metabolism (map00650)
Metabolic pathways (map01100)

[Modules]
Ketone body biosynthesis, acetyl-CoA => acetoacetate/3-hydroxybutyrate/acetone (M00088)

[Functional classification]
Enzymes > 1. Oxidoreductases > 1.1  Acting on the CH-OH group of donors > 1.1.1  With NAD+ or NADP+ as acceptor > 1.1.1.30  this ortholog

The ortholog described above: 3-hydroxybutyrate dehydrogenase
KEGG ortholog K00019
Symbol: BDH1, bdhA
EC: 1.1.1.30

[Genes in model organisms]
Homo sapiens (human): BDH2, BDH1
Mus musculus (house mouse): Bdh1
Drosophila melanogaster (fruit fly): CG13377
Bacillus subtilis subsp. subtilis 168: yxjF
Rattus norvegicus (rat): Bdh1
Danio rerio (zebrafish): bdh1
Pseudomonas aeruginosa PAO1: bdhA

[Cross-references]
COG: COG1028
GO: 0003858

[References]
Marks AR et al. Molecular cloning and characterization of (R)-3-hydroxybutyrate dehydrogenase from human heart. J Biol Chem 267:15459-63 (1992) PMID:1639787
Aneja P and Charles TC. Poly-3-hydroxybutyrate degradation in Rhizobium (Sinorhizobium) meliloti: isolation and characterization of a gene encoding 3-hydroxybutyrate dehydrogenase. J Bacteriol 181:849-57 (1999) PMID:9922248
